Regulon: EutR regulon
Organism: Mycobacterium vanbaalenii PYR-1
Source: RegPrecise 3
Regulator type: Transcription factor
Size: 7 genes in 2 operons
Method: comparative genomics reconstruction; positions are relative to the first gene's start codon
Biological process: Ethanolamine utilization
Effector: Ethanolamine
Regulator family: RpiR
Regulator locus tag: Mvan_2922
Regulog: EutR - Mycobacteriaceae

Regulated operons:
Operon eutB-eutT-Mvan_2918-PF04909-COG1982
  Site: GCTGAAACATTTATGACATA at -62 (score 4.8)
  eutB (Mvan_2920): glutamine synthetase family protein
  eutT (Mvan_2919): Ethanolamine permease, APC family
  Mvan_2918: small molecule metabolism; central intermediary metabolism; amino acids
  PF04909 (Mvan_2917): Amidohydrolase 2
  COG1982 (Mvan_2916): Arginine/lysine/ornithine decarboxylases
Operon COG0121-eutR
  Site: TATGTCATAAATGTTTCAGC at -86 (score 4.8)
  COG0121 (Mvan_2921): Predicted glutamine amidotransferase
  eutR (Mvan_2922): Transcriptional regulator of ethanolamine utilization, RpiR family
